L-threonine biosynthesis in Cryptococcus neoformans (strain H99 / ATCC 208821 / CBS 10515 / FGSC 9487) (Cryptococcus neoformans var. grubii serotype A)

Class: Amino-acid biosynthesis

Sub-pathway: L-threonine from L-aspartate
Step 1 of 5: Aspartokinase, gene HOM3, UniProt J9VS37, EC 2.7.2.4
  L-aspartate + ATP => 4-phospho-L-aspartate + ADP [RHEA:23776]
  Function: Phosphorylates aspartate, the first step in the biosynthesis of amino acids that derive from aspartate (the aspartate family of amino acids), including methionine and threonine, the latter of which is a precursor to isoleucine.
  Evidence for the pathway: experimental (PMID:18757810)
Step 4 of 5: Homoserine kinase, gene THR1, UniProt J9VU26, EC 2.7.1.39
  L-homoserine + ATP => O-phospho-L-homoserine + ADP + H(+) [RHEA:13985]
  Function: Commits homoserine to the threonine biosynthesis pathway by catalyzing its O-phosphorylation.
  Evidence for the pathway: experimental (PMID:18757810)
Step 5 of 5: Threonine synthase, gene THR4, UniProt J9VI85, EC 4.2.3.1
  O-phospho-L-homoserine + H2O => L-threonine + phosphate [RHEA:10840]
  Cofactors: pyridoxal 5'-phosphate
  Function: Catalyzes the gamma-elimination of phosphate from L-phosphohomoserine and the beta-addition of water to produce L-threonine.
  Evidence for the pathway: experimental (PMID:18757810)
